Organism: Homo sapiens

Receptors in cell-cell communication lists:
AR (Androgen receptor): listed by CellChatDB v2; DHT signalling; non-protein signaling

Ligand: DHT (made or released through SRD5A3)